IFRD1 (interferon-related developmental regulator 1)
Signalling relations curated in SPIKE. Organism: Homo sapiens.

Interacts with: RIT1 (IP) [PMID 16169070]; HNF4A [PMID 9792714, 17317687]